Compound: 2,6-Dihydroxybenzoate
KEGG compound C21298
Also called: gamma-Resorcylate

Properties
Formula: C7H6O4
Exact mass: 154.0266
Mol weight: 154.12

Reactions
2,6-Dihydroxybenzoate <=> Resorcinol + CO2 (R11353, EC 4.1.1.103)

Pathways
Benzoate degradation (map00362)
Microbial metabolism in diverse environments (map01120)

Cross-references
CAS: 303-07-1
PubChem: 318172278
PDB-CCD: GRE[PDBj]
